A schematic representation of reactions induced by IL-17
A knowledgebase resource for interleukin-17 family mediated signaling. Jyoti Sharma, et al. J Cell Commun Signal. 2015 Sep;9(3):291-296. PMC4580681, F1

A schematic representation of reactions induced by IL-17. The pathway reaction map depicts molecules involved in molecular associations, catalysis, and translocation events induced upon treatment with IL-17 ligand family. Site and residues of post-translational modifications are also mentioned, wherever available. Upon stimulation of IL-17, important signaling pathways including PI3K-AKT, Ras-MAPK, and NFκB are found to be activated
